MNXR107823: medicarpin:NADP+ 2'-oxidoreductase

Reaction: H(+) (MNXM1) + (3R)-vestitone (MNXM729355) + NADPH (MNXM738702) = NADP(+) (MNXM5) + (-)-medicarpin (MNXM731364) + H2O (WATER)
Mass and charge balanced.
EC numbers: 1.1.1.246 (Transferred entry: 1.1.1.348 and 4.2.1.139)

The same reaction in each source database:
- KEGG R02915 (medicarpin:NADP+ 2'-oxidoreductase): Medicarpin + NADP+ + H2O <=> (-)-Vestitone + NADPH + H+
- ModelSEED rxn06278 (Medicarpin:NADP+ 2'-oxidoreductase; R02915; medicarpin:NADP+ 2'-oxidoreductase; pterocarpan synthase; pterocarpin synthase): H2O + NADP + (-)-Medicarpin = NADPH + H+ + Vestitone
